Curated chemical-gene interactions, Comparative Toxicogenomics Database
Organism: Mus musculus

The compound results in increased expression of mRNA:
- Il6, Pik3r1, Pparg, Slc2a4, Tnf (PMID 21870829)

The compound results in decreased expression of mRNA:
- Fasn, Hmgcr (PMID 21870829)

Compound: Thiazolidinediones (MeSH D045162)
